MNXR147295: cyanohydrin aldehyde-lyase (cyanide-forming)

Reaction: cyanide + an aldehyde = Cyanohydrin
Not balanced or not checked.
EC numbers: 4.1.2.10 ((R)-mandelonitrile lyase); 4.1.2.11 (hydroxymandelonitrile lyase); 4.1.2.47 ((S)-hydroxynitrile lyase)

The same reaction in each source database:
- KEGG R01409 (cyanohydrin aldehyde-lyase (cyanide-forming)): Cyanohydrin <=> Cyanide ion + Aldehyde
